Ratushny2012_SPF_I (BioModels BIOMD0000000419)

Organism: Saccharomyces cerevisiae
Publication: PMID 22531117
Annotated as: GO:0006355

This model is from the article:
Asymmetric positive feedback loops reliably control biological responses
Alexander V Ratushny, Ramsey A Saleem, Katherine Sitko, Stephen A Ramsey & John D Aitchison Mol Syst Biol. 2012 Apr 24;8:577. 22531117 ,
Abstract:
Positive feedback is a common mechanism enabling biological systems to respond to stimuli in a switch-like manner. Such systems are often characterized by the requisite formation of a heterodimer where only one of the pair is subject to feedback. This ASymmetric Self-UpREgulation (ASSURE) motif is central to many biological systems, including cholesterol homeostasis (LXRα/RXRα), adipocyte differentiation (PPARγ/RXRα), development and differentiation (RAR/RXR), myogenesis (MyoD/E12) and cellular antiviral defense (IRF3/IRF7). To understand why this motif is so prevalent, we examined its properties in an evolutionarily conserved transcriptional regulatory network in yeast (Oaf1p/Pip2p). We demonstrate that the asymmetry in positive feedback confers a competitive advantage and allows the system to robustly increase its responsiveness while precisely tuning the response to a consistent level in the presence of varying stimuli. This study reveals evolutionary advantages for the ASSURE motif, and mechanisms for control, that are relevant to pharmacologic intervention and synthetic biology applications.

Compartments: univ (size 1) GO:0005623

Species
- P1: initial 10; GO:0003675
- P2: initial 10; GO:0003675
- Target: initial 10

Reactions
1. ___r1: (nothing) => P1
   rate = ks * (k0 + (dsp1p2kd / ka)^h) / (1 + (dsp1p2kd / ka)^h)
2. ___r2: P1 => (nothing)
   rate = __RATE__ * P1
   with __RATE__ = 0.1
3. ___r3: (nothing) => P2
   rate = ks * (k0 + (dsp1p2kd / ka)^h) / (1 + (dsp1p2kd / ka)^h)
4. ___r4: P2 => (nothing)
   rate = __RATE__ * P2
   with __RATE__ = 0.1
5. ___r5: (nothing) => Target
   rate = ks * (k0 + (dsp1p2kd / ka)^h) / (1 + (dsp1p2kd / ka)^h)
6. ___r6: Target => (nothing)
   rate = __RATE__ * Target
   with __RATE__ = 0.1

Rules and equations
- dsp1ksp = Ksp / 2 * (1 + (s + P1 * univ) / Ksp - ((1 + (s + P1 * univ) / Ksp)^2 - 4 * s * P1 * univ / Ksp^2)^0.5)
- dsp1p2kd = Kd / 2 * (1 + (dsp1ksp + P2 * univ) / Kd - ((1 + (dsp1ksp + P2 * univ) / Kd)^2 - 4 * dsp1ksp * P2 * univ / Kd^2)^0.5)

Parameters
Kd = 1e-05; Ksp = 0.001; h = 2; k0 = 0.1; ka = 40; ks = 10; ku = 0.1; s = 1000